TM9SF1 (Homo sapiens): relations recorded in Comparative Toxicogenomics Database

TM9SF1 is affected by Selenium [PMID 19244175]; Vitamin E [PMID 19244175]; aflatoxin B1 [PMID 27153756]; atrazine [PMID 22378314]; avobenzone [PMID 31016361]; bisphenol A [PMID 21786754, 30903817, 31601247]; caffeine [PMID 11793227]; carbamazepine [PMID 25979313]; cobalt dichloride [PMID 19376846]; copper(II) sulfate [PMID 19549813]; diazinon [PMID 22964155]; fulvestrant [PMID 31601247]; ivermectin [PMID 32959892]; nickel atom [PMID 24768652, 25583101]; paracetamol [PMID 11793227]; phenobarbital [PMID 19159669]; thioacetamide [PMID 11793227]; tunicamycin [PMID 22378314]; valproic acid [PMID 25979313, 29154799].